Pathway figure: Metabolic Role of GABA in the Secretory Function of Pancreatic Beta-Cells: Its Hypothetical Implication in Beta-Cell Degradation in Type 2 Diabetes
Paper: Metabolic Role of GABA in the Secretory Function of Pancreatic β-Cells: Its Hypothetical Implication in β-Cell Degradation in Type 2 Diabetes. Jorge Tamarit-Rodriguez, et al. Metabolites. 2023 Jun;13(6). PMC10301494, F1
Text mining of the figure suggests these Homo sapiens genes: ALDH5A1, DECR1, ATP8A2, CALR, TRIM21, ABAT, BCAT2, GAD1, GAD2

Caption: Postulated metabolic pathway leading to the stimulation of BCKA-induced insulin secretion
